Pathway figure: TP53 Pathway Inactivation in Embryonic and Somatic Cells—Relevance for Understanding (Germ Cell) Tumorigenesis
Paper: Mechanisms of TP53 Pathway Inactivation in Embryonic and Somatic Cells—Relevance for Understanding (Germ Cell) Tumorigenesis. Dennis M. Timmerman, et al. Int J Mol Sci. 2021 May;22(10):5377. PMC8161298, F1
Possible Homo sapiens genes, matched automatically to the figure's text: NANOG, SOX2, TERT
Possible Mus musculus genes, matched automatically to the figure's text: Nanog, Sox2, Tert

Caption: Phenotypic differences between embryonic and somatic cells. Fertilization of an oocyte by a spermatozoon forms a zygote, which subsequently develops the blastocyst. The blastocyst contains embryonic stem (ES) cells that eventually give rise to all somatic cell types. ES and somatic cells can be distinguished according to multiple aspects: their potency, telomerase activity, self-renewal capacity, cell cycle regulation, and preferred DNA repair mechanism. Both germ cells and germ cells tumors are derived from ES derived PGCs and therefore harbor the same embryonal characteristics.
